Rab11fip5 (MGI:MGI:1098586)
Organism: Mus musculus
Type: Gene Ontology causal activity model

Annotated activities:
- Rab11fip5 acts causally upstream of or within cellular response to type II interferon [direct assay: PMID 19144319]
Other statements:
- Rab11fip5 (located in mitochondrion) [high throughput direct assay: PMID 18614015]
- Rab11fip5 (located in phagocytic vesicle) [direct assay: PMID 19144319]